Organism: Homo sapiens
Source: miRTarBase
Content: experimentally tested microRNA to target interactions; genes are those of the organism named

Weak evidence from HITS-CLIP, PMID 19536157 (8):
- GPSM2 (G protein signaling modulator 2)
- LSAMP (limbic system associated membrane protein)
- MON1B (MON1 vesicular trafficking associated B)
- MSX2 (msh homeobox 2)
- MTF2 (metal response element binding transcription factor 2)
- PIGQ (phosphatidylinositol glycan anchor biosynthesis class Q)
- TMEM151B (transmembrane protein 151B)
- UFL1 (UFM1 specific ligase 1)

Weak evidence from HITS-CLIP, PMID 23313552 (6):
IRS2, KMT2A, MTDH, PARP15, RPL22, SEC24A

Weak evidence from HITS-CLIP, PMID 23824327 (20):
ADPRH, BACE2, C1orf87, CAMK2N1, FBXO44, HIP1, INTS2, ITPKC, KLHL9, MFSD6, MICA, MUC4, NODAL, PAPOLA, PIGS, RALY, SLC25A45, TRIM63, TRPC4AP, UPF3A

Weak evidence from HITS-CLIP, PMID 27418678 (1):
ATXN7L1

Weak evidence from PAR-CLIP, PMID 20371350 (2):
TRIM29, ZNF516

Weak evidence from PAR-CLIP, PMID 21572407 (4):
CHIC1 GFPT1 PRKACB SELENOI

Weak evidence from PAR-CLIP, PMID 22012620 (4):
- TMEM200C (transmembrane protein 200C)
- EZR (ezrin)
- CACUL1 (CDK2 associated cullin domain 1)
- MKNK2 (MAPK interacting serine/threonine kinase 2)

Weak evidence from PAR-CLIP, PMID 22100165 (2):
- KDM6A (lysine demethylase 6A)
- ZNF25 (zinc finger protein 25)

Weak evidence from PAR-CLIP, PMID 22291592 (1):
INO80B

Weak evidence from PAR-CLIP, PMID 23446348 (2):
- RPS4X (ribosomal protein S4 X-linked)
- SSR1 (signal sequence receptor subunit 1)

Weak evidence from PAR-CLIP, PMID 23592263 (9):
- ANKRD33B (ankyrin repeat domain 33B)
- BICRAL (BICRA like chromatin remodeling complex associated protein)
- CCNT1 (cyclin T1)
- DDX39B (DExD-box helicase 39B)
- PPP1R15B (protein phosphatase 1 regulatory subunit 15B)
- PPP1R16B (protein phosphatase 1 regulatory subunit 16B)
- TMBIM6 (transmembrane BAX inhibitor motif containing 6)
- TMOD3 (tropomodulin 3)
- ZNF776 (zinc finger protein 776)

Weak evidence from PAR-CLIP, PMID 24398324 (1):
EPHA2

Weak evidence from PAR-CLIP, PMID 26701625 (9):
- AMOTL2 (angiomotin like 2)
- B4GALNT1 (beta-1,4-N-acetyl-galactosaminyltransferase 1)
- BDH1 (3-hydroxybutyrate dehydrogenase 1)
- EIF4H (eukaryotic translation initiation factor 4H)
- MIER2 (MIER family member 2)
- MNT (MAX network transcriptional repressor)
- PLEKHM1 (pleckstrin homology and RUN domain containing M1)
- SESN1 (sestrin 1)
- TRIM41 (tripartite motif containing 41)

Weak evidence from PAR-CLIP, PMID 27292025 (4):
AGO2, CEP57, RPS6KL1, SLC25A25

microRNA: hsa-miR-4526
